One subsystem of iSB619, a genome-scale metabolic model of Staphylococcus aureus subsp. aureus N315: 7 reactions and 13 genes.

reaction | equation | compartment | EC | gene rule | PMID
Catalase | 2 Hydrogen peroxide => 2 H2O + O2 | cytosol | 1.11.1.21, 1.11.1.6 | SA_RS06645 | -
Superoxide dismutase | 2 H+ + 2 Superoxide anion => Hydrogen peroxide + O2 | cytosol | 1.15.1.1 | SA_RS07820 or SA_RS00805 | -
NADH dehydrogenase (demethylmenaquinone-8 & 2.8 protons) | 2-Demethylmenaquinone 8 [cytosol] + 3.8 H+ [cytosol] + NADH [cytosol] => 2-Demethylmenaquinol 8 [cytosol] + 2.8 H+ [extracellular space] + NAD+ [cytosol] | several | 1.6.5.3 | SA_RS04630 and SA_RS09000 and SA_RS04560 and SA_RS04575 and SA_RS02350 and SA_RS03335 | -
NADH dehydrogenase (demethylmenaquinone-8 & 0 protons) | 2-Demethylmenaquinone 8 + H+ + NADH => 2-Demethylmenaquinol 8 + NAD+ | cytosol | - | SA_RS04630 and SA_RS09000 and SA_RS04560 and SA_RS04575 and SA_RS02350 and SA_RS03335 | -
NADH dehydrogenase (menaquinone-8 & 2 protons) | 3 H+ [cytosol] + Menaquinone 8 [cytosol] + NADH [cytosol] => 2 H+ [extracellular space] + Menaquinol 8 [cytosol] + NAD+ [cytosol] | several | 1.6.5.3 | SA_RS04630 and SA_RS09000 and SA_RS04560 and SA_RS04575 and SA_RS02350 and SA_RS03335 | -
Nitrate reductase (Menaquinol-8) | 2 H+ [cytosol] + Menaquinol 8 [cytosol] + Nitrate [cytosol] => H2O [cytosol] + 2 H+ [extracellular space] + Menaquinone 8 [cytosol] + Nitrite [cytosol] | several | - | narZ and SA_RS12525 and narH and SA_RS12520 | -
NADH dehydrogenase (menaquinone-8 & 0 protons) | H+ + Menaquinone 8 + NADH => Menaquinol 8 + NAD+ | cytosol | - | SA_RS04630 and SA_RS09000 and SA_RS04560 and SA_RS04575 and SA_RS02350 and SA_RS03335 | -

Genes: SA_RS06645, SA_RS04630, SA_RS09000, SA_RS04560, SA_RS04575, SA_RS02350, SA_RS03335, narZ, SA_RS12525, narH, SA_RS12520, SA_RS07820, SA_RS00805

Subsystem: Oxidative Phosphorylation